Pathway figure: Insulin pathway
Paper: MicroRNAs and metabolic disorders – where are we heading?. Agnieszka Sliwinska, et al. Arch Med Sci. 2017 Jun;13(4):885-896. PMC5507111, F2
Text mining of the figure suggests these Mus musculus genes: Irs1, Rheb, gs, Gs

Caption: The insulin pathway. The insulin-mediated effect on metabolism is composed of (1) the stimulation of glycogen synthesis (via Akt-mediated inhibition of glycogen synthase kinase-3, GSK3 and glycogen synthase, GS), (2) the stimulation of protein synthesis (via Akt-mediated: inhibition of GSK3 and eIF-2B, as well as stimulation of mammalian target for rapamycin complex, mTORC, which inhibits 4EBP1 and activates p70S6K), (3) the stimulation of lipogenesis (via Akt/mTORC-mediated stimulation of sterol-regulated element binding protein, SREBP), the inhibition of gluconeogenesis (via Akt-mediated inhibition of peroxisome proliferator-activated receptor gamma coactivator 1-a, PCG-1a, which coactivates forkhead box O1 (Foxo1) transcription factor), and protein kinase C
